Regulator: HIPK1 (homeodomain interacting protein kinase 1)
Species: Homo sapiens
Database: CollecTRI2
Regulator class: candidate transcription cofactor
Content: signed links from curated resources and from text mining of abstracts (ExTRI2); counts in brackets are statements of an increase or a decrease

Activated targets (4):
- CDKN1A (cyclin dependent kinase inhibitor 1A): ExTRI2 (2 up, 0 down); PMID 23676219
- MAP3K5 (mitogen-activated protein kinase kinase kinase 5): ExTRI2 (2 up, 0 down); PMID 15701637
- MDM2 (MDM2 proto-oncogene): ExTRI2; PMID 12702766
- JUN (Jun proto-oncogene, AP-1 transcription factor subunit): ExTRI2 (2 up, 0 down); PMID 28289210, 24559171

Repressed targets (9):
- BCL2 (BCL2 apoptosis regulator): ExTRI2; PMID 34856026
- COL1A1 (collagen type I alpha 1 chain): ExTRI2; PMID 35837064
- DAXX (death domain associated protein): ExTRI2; PMID 12529400
- GPC3 (glypican 3): ExTRI2; PMID 28987030
- MIMT1 (MER1 repeat containing imprinted transcript 1): ExTRI2; PMID 19646965
- MMP10 (matrix metallopeptidase 10): ExTRI2; PMID 23565059
- MYB (MYB proto-oncogene, transcription factor): ExTRI2; PMID 19646965
- TGFB1 (transforming growth factor beta 1): ExTRI2; PMID 35837064
- VEGFA (vascular endothelial growth factor A): ExTRI2; PMID 23565059

Targets with no sign in the literature, given a positive sign by the database's default rules (5):
- MIR1238 (microRNA 1238): ExTRI2; PMID 26812476
- MIR134 (microRNA 134): ExTRI2; PMID 26812476
- MIR146B (microRNA 146b): ExTRI2; PMID 26812476
- PAGE4 (PAGE family member 4): ExTRI2; PMID 29758263
- TP53 (tumor protein p53): ExTRI2; PMID 12702766
